Enzyme: ABC-type beta-glucan transporter
EC 7.5.2.3
Class: Translocases > Catalysing the translocation of carbohydrates and their derivatives > Linked to the hydrolysis of a nucleoside triphosphate
Systematic name: ATP phosphohydrolase (ABC-type, beta-glucan-exporting)
Also called: beta-glucan-transporting ATPase

## Reaction
- ATP + H2O + beta-glucan[side 1] = ADP + phosphate + beta-glucan[side 2]

## Substrates
- ATP; H2O; beta-glucan[side 1]

## Products
- ADP; phosphate; beta-glucan[side 2]

## Comment
- An ATP-binding cassette (ABC) type transporter, characterized by the presence of two similar ATP-binding domains/proteins and two integral membrane domains/proteins. An enzyme found in Gram-negative bacteria that exports beta-glucans.

## Orthologs
- ATP-binding cassette, subfamily B, beta-glucan exporter (ndvA, K24819)

## History
- EC 7.5.2.3 created 2000 as EC 3.6.3.42, transferred 2018 to EC 7.5.2.3

## References
- Fath MJ and Kolter R. ABC transporters: bacterial exporters. Microbiol Rev 57:995-1017 (1993) PMID:8302219
- Becker A et al. Extension of the Rhizobium meliloti succinoglycan biosynthesis gene cluster: identification of the exsA gene encoding an ABC transporter protein, and the exsB gene which probably codes for a regulator of succinoglycan biosynthesis. Mol Gen Genet 249:487-97 (1995) PMID:8544814
- Saier MH Jr. Molecular phylogeny as a basis for the classification of transport proteins from bacteria, archaea and eukarya. Adv Microb Physiol 40:81-136 (1998) PMID:9889977
- Griffiths JK and Sansom CE. In: The Transporter Factsbook. San Diego: Academic Press; 1998.
